XB-ART-39761: Rasip1 is required for endothelial cell motility, angiogenesis and vessel formation.
GO-CAM causal activity model. Organism: Xenopus tropicalis.
Gene products: rasip1

Activities:
1. activity of rasip1 [PMID 19272373]
   is causally upstream of or within, positive effect (+) angiogenesis [PMID 19272373]; vasculogenesis [PMID 19272373]